MNXR203597: reaction in the MetaNetX namespace

Reaction: PMF (MNXM01) [side 1] + 3 Na(+) (MNXM27) [side 1] + L-cysteine (MNXM738068) [side 1] + K(+) (MNXM95) [side 2] = PMF (MNXM01) [side 2] + 3 Na(+) (MNXM27) [side 2] + L-cysteine (MNXM738068) [side 2] + K(+) (MNXM95) [side 1]
Mass and charge balanced. Transport between compartments.
Compounds:
- PMF (MNXM01; mnx:PMF), H, charge 1, SMILES [H+]
- Na(+) (MNXM27; chebi:29101), Na, charge 1, SMILES [Na+]
- L-cysteine (MNXM738068; chebi:35235), C3H7NO2S, charge 0, SMILES [NH3+][C@@H](CS)C(=O)[O-]
- K(+) (MNXM95; chebi:29103), K, charge 1, SMILES [K+]

The same reaction in each source database:
- Rhea 82559: K(+)(in) + L-cysteine(out) + 3 Na(+)(out) + H(+)(out) = K(+)(out) + L-cysteine(in) + 3 Na(+)(in) + H(+)(in)
